2-Methoxyestradiol
Homo sapiens, Comparative Toxicogenomics Database, MeSH D000077584

2-Methoxyestradiol results in decreased expression of protein:
- CCNA2, CCND1, CCND3, CCNE2, CDK2, CDK4 (PMID 23967052)
- EGF, EGFR (PMID 30779072)
- BCL2 (PMID 17418156)
- CTNNB1 (PMID 18485479)
- VEGFA (PMID 26011145)
- XIAP (PMID 16356831)

2-Methoxyestradiol results in increased expression of protein modified form:
- CASP3, CASP7, CASP8, CASP9, H2AX, PARP1 (PMID 23967052)

2-Methoxyestradiol results in decreased expression of mRNA:
- CCND1, TGFB3 (PMID 38044485)
- EGF, EGFR (PMID 30779072)
- CTNNB1 (PMID 18485479)
- VEGFA (PMID 26011145)

2-Methoxyestradiol results in decreased phosphorylation of protein:
- BAD, CDK1 (PMID 23967052)
- AKT1 (PMID 26011145)

2-Methoxyestradiol results in increased expression of protein:
- CCNB1, CDKN1B (PMID 23967052)
- PRDX4 (PMID 18272409)

2-Methoxyestradiol results in increased cleavage of protein:
- CASP3 (PMID 26011145)

2-Methoxyestradiol results in decreased expression of mRNA alternative form:
- TUBB4A (PMID 15924336)

2-Methoxyestradiol results in decreased expression of protein alternative form:
- TUBB4A (PMID 15924336)

Interactions in context:
- 2-Methoxyestradiol inhibits the reaction [Quercetin results in decreased phosphorylation of AKT1 protein] (PMID 26011145)
- [Quercetin co-treated with 2-Methoxyestradiol] results in decreased phosphorylation of AKT1 protein (PMID 26011145)
- Quercetin inhibits the reaction [2-Methoxyestradiol results in decreased phosphorylation of AKT1 protein] (PMID 26011145)
- 2-Methoxyestradiol promotes the reaction [Quercetin results in increased cleavage of CASP3 protein] (PMID 26011145)
- Arsenic Trioxide promotes the reaction [2-Methoxyestradiol results in increased expression of CASP3 protein modified form] (PMID 23967052)
- Quercetin promotes the reaction [2-Methoxyestradiol results in increased cleavage of CASP3 protein] (PMID 26011145)
- Arsenic Trioxide promotes the reaction [2-Methoxyestradiol results in increased expression of CASP7 protein modified form] (PMID 23967052)
- 2-Methoxyestradiol results in increased expression of and results in increased activity of CCNB1 protein (PMID 16356831)
- [Ursolic Acid co-treated with 2-Methoxyestradiol] results in decreased expression of CCND1 mRNA (PMID 38044485)
- 2-Methoxyestradiol results in decreased expression of and affects the phosphorylation of CDC25C protein (PMID 23967052)
- COMT protein affects the chemical synthesis of 2-Methoxyestradiol (PMID 15377160)
- 2-Methoxyestradiol inhibits the reaction [CTNNB1 protein results in decreased susceptibility to Bortezomib] (PMID 18485479)
- [Ursolic Acid co-treated with 2-Methoxyestradiol] results in decreased expression of CTNNB1 mRNA (PMID 38044485)
- CYP1A1 protein results in increased abundance of 2-Methoxyestradiol (PMID 9706865)
- Tetrachlorodibenzodioxin promotes the reaction [CYP1A1 protein results in increased abundance of 2-Methoxyestradiol] (PMID 9706865)
- Tetradecanoylphorbol Acetate inhibits the reaction [Tetrachlorodibenzodioxin promotes the reaction [CYP1A1 protein results in increased abundance of 2-Methoxyestradiol]] (PMID 9706865)
- 2-Methoxyestradiol inhibits the reaction [cobaltous chloride results in increased expression of HIF1A protein] (PMID 28624453)
- HSD17B2 protein results in decreased susceptibility to 2-Methoxyestradiol (PMID 16397246)
- [HSD17B2 protein results in increased metabolism of and results in decreased activity of 2-Methoxyestradiol] which results in increased chemical synthesis of 2-methoxyestrone (PMID 16397246)
- 2-Methoxyestradiol inhibits the reaction [cobaltous chloride results in increased expression of PTGS2 mRNA] (PMID 28624453)
- 2-Methoxyestradiol inhibits the reaction [cobaltous chloride results in increased expression of PTGS2 protein] (PMID 28624453)
- SOD2 protein affects the susceptibility to 2-Methoxyestradiol (PMID 17895890)
- SOD2 protein results in increased susceptibility to 2-Methoxyestradiol (PMID 22547077)
- SULT1A1 gene polymorphism affects the sulfation of 2-Methoxyestradiol (PMID 16517757)
- SULT1A1 protein results in increased sulfation of 2-Methoxyestradiol (PMID 16517757)
- [Ursolic Acid co-treated with 2-Methoxyestradiol] results in decreased expression of TGFB3 mRNA (PMID 38044485)
- 2-Methoxyestradiol inhibits the reaction [Glucose results in decreased expression of TJP1 protein] (PMID 21617913)
- UGT1A1 protein results in increased glucuronidation of 2-Methoxyestradiol (PMID 15117964)
- UGT1A10 protein results in increased glucuronidation of 2-Methoxyestradiol (PMID 15117964)
- UGT1A3 protein results in increased glucuronidation of 2-Methoxyestradiol (PMID 15117964)
- UGT1A7 protein results in increased glucuronidation of 2-Methoxyestradiol (PMID 15117964)
- UGT1A8 protein results in increased glucuronidation of 2-Methoxyestradiol (PMID 15117964)
- UGT1A9 protein results in increased glucuronidation of 2-Methoxyestradiol (PMID 15117964)
- 2-Methoxyestradiol promotes the reaction [Quercetin results in decreased expression of VEGFA mRNA] (PMID 26011145)
- 2-Methoxyestradiol promotes the reaction [Quercetin results in decreased expression of VEGFA protein] (PMID 26011145)
- Quercetin promotes the reaction [2-Methoxyestradiol results in decreased expression of VEGFA mRNA] (PMID 26011145)
- Quercetin promotes the reaction [2-Methoxyestradiol results in decreased expression of VEGFA protein] (PMID 26011145)

Effects on cell and tissue processes:
- 2-Methoxyestradiol promotes the reaction [Quercetin results in increased apoptotic process], in Prostate, Cell Line, Tumor (PMID 26011145)
- 2-Methoxyestradiol results in increased apoptotic process, in Jurkat Cells (PMID 15907805)
- 2-Methoxyestradiol results in increased apoptotic process, in Aorta, Myocytes, Smooth Muscle (PMID 16380515)
- 2-Methoxyestradiol results in increased apoptotic process, in Prostate, Cell Line, Tumor (PMID 26011145)
- [Quercetin co-treated with 2-Methoxyestradiol] results in increased apoptotic process, in Prostate, Cell Line, Tumor (PMID 26011145)
- Quercetin promotes the reaction [2-Methoxyestradiol results in increased apoptotic process], in Prostate, Cell Line, Tumor (PMID 26011145)
- Thymidine inhibits the reaction [2-Methoxyestradiol results in increased apoptotic process], in Aorta, Myocytes, Smooth Muscle (PMID 16380515)
- TYMP inhibits the reaction [2-Methoxyestradiol results in increased apoptotic process], in Jurkat Cells (PMID 15907805)
- 2-Methoxyestradiol promotes the reaction [Quercetin results in decreased blood vessel development], in Prostate, Cell Line, Tumor (PMID 26011145)
- 2-Methoxyestradiol promotes the reaction [[Quercetin results in decreased blood vessel development] which results in decreased expression of CD34 protein], in Prostate, Cell Line, Tumor (PMID 26011145)
- 2-Methoxyestradiol promotes the reaction [[Quercetin results in decreased blood vessel development] which results in decreased expression of PECAM1 protein], in Prostate, Cell Line, Tumor (PMID 26011145)
- 2-Methoxyestradiol results in decreased blood vessel development, in Prostate, Cell Line, Tumor (PMID 26011145)
- [2-Methoxyestradiol results in decreased blood vessel development] which results in decreased expression of CD34 protein, in Prostate, Cell Line, Tumor (PMID 26011145)
- [2-Methoxyestradiol results in decreased blood vessel development] which results in decreased expression of PECAM1 protein, in Prostate, Cell Line, Tumor (PMID 26011145)
- Quercetin promotes the reaction [2-Methoxyestradiol results in decreased blood vessel development], in Prostate, Cell Line, Tumor (PMID 26011145)
- Quercetin promotes the reaction [[2-Methoxyestradiol results in decreased blood vessel development] which results in decreased expression of CD34 protein], in Prostate, Cell Line, Tumor (PMID 26011145)
- Quercetin promotes the reaction [[2-Methoxyestradiol results in decreased blood vessel development] which results in decreased expression of PECAM1 protein], in Prostate, Cell Line, Tumor (PMID 26011145)
- 2-Methoxyestradiol results in decreased cell cycle, in Aorta, Myocytes, Smooth Muscle (PMID 16380515)
- 2-Methoxyestradiol promotes the reaction [Quercetin results in decreased cell population proliferation], in Prostate, Cell Line, Tumor (PMID 26011145)
- 2-Methoxyestradiol promotes the reaction [[TVB-3664 co-treated with trametinib] results in decreased cell population proliferation], in Melanocytes, Cell Line, Tumor (PMID 37072838)
- 2-Methoxyestradiol results in decreased cell population proliferation, in Aorta, Myocytes, Smooth Muscle (PMID 16380515)
- 2-Methoxyestradiol results in decreased cell population proliferation, in Prostate, Cell Line, Tumor (PMID 26011145)
- 2-Methoxyestradiol results in increased cell population proliferation, in Prostate, Cell Line, Tumor (PMID 26011145)
- Quercetin promotes the reaction [2-Methoxyestradiol results in decreased cell population proliferation], in Prostate, Cell Line, Tumor (PMID 26011145)
- [Fingolimod Hydrochloride affects estrogen biosynthetic process] which results in increased abundance of 2-Methoxyestradiol, in Prostate, Cell Line, Tumor (PMID 29654831)
- 2-Methoxyestradiol results in increased negative regulation of G2/M transition of mitotic cell cycle, in Urinary Bladder, Epithelial Cells, Cell Line, Tumor (PMID 23967052)
- 2-Methoxyestradiol results in increased negative regulation of G2/M transition of mitotic cell cycle, in MCF-7 Cells (PMID 31004704)
- 2-Methoxyestradiol results in increased negative regulation of G2/M transition of mitotic cell cycle, in Mammary Glands, Human, Epithelial Cells, Cell Line (PMID 31004704)
- 2-Methoxyestradiol results in increased positive regulation of apoptotic DNA fragmentation, in Urinary Bladder, Epithelial Cells, Cell Line, Tumor (PMID 23967052)
- 2-Methoxyestradiol promotes the reaction [Arsenic Trioxide results in increased positive regulation of cell death], in Urinary Bladder, Epithelial Cells, Cell Line, Tumor (PMID 23967052)
- 2-Methoxyestradiol inhibits the reaction [EGF protein results in increased positive regulation of cell population proliferation], in Intestine, Large, Cell Line, Tumor (PMID 30779072)
- 2-Methoxyestradiol inhibits the reaction [[cobaltous chloride affects prostaglandin metabolic process] which results in increased abundance of Dinoprostone], in Human Umbilical Vein Endothelial Cells (PMID 28624453)
- 2-Methoxyestradiol inhibits the reaction [Glucose affects regulation of membrane permeability], in Brain, Microvessels, Endothelial Cells, Cells, Cultured (PMID 21617913)
